Tyrosine Hydroxylase Deficiency (SMP0000497, PW000473)

Organism: Homo sapiens
Category: Metabolite Pathway / Disease

Steps
1. Sapropterin + Oxygen + L-Tyrosine => L-Dopa + Dihydrobiopterin + Water; enzyme: Tyrosine 3-monooxygenase (TH); EC 1.14.16.2; in Cytosol
2. L-Dopa => Carbon dioxide + Dopamine; enzyme: Aromatic-L-amino-acid decarboxylase (DDC); EC 4.1.1.28; in Cytosol
3. Ascorbic acid + Oxygen + Dopamine => Norepinephrine + Dehydroascorbic acid + Water; in Cytosol
4. Norepinephrine + S-Adenosylmethionine => S-Adenosylhomocysteine + Epinephrine; enzyme: Phenylethanolamine N-methyltransferase (PNMT); EC 2.1.1.28; in Cytosol
5. Transport: Epinephrine => Epinephrine [Cytosol]
6. Transport: Epinephrine => Epinephrine

Linked pathways
Sympathetic Nervous System via Epinephrine; Parasympathetic Nervous System via Epinephrine

Proteins
Tyrosine 3-monooxygenase (TH, P07101); Phenylethanolamine N-methyltransferase (PNMT, P11086); Aromatic-L-amino-acid decarboxylase (DDC, P20711)

Metabolites
Ascorbic acid; Carbon dioxide; Dehydroascorbic acid; Dihydrobiopterin; Dopamine; Epinephrine; L-Dopa; L-Tyrosine; Norepinephrine; Oxygen; S-Adenosylhomocysteine; S-Adenosylmethionine; Sapropterin; Water

Description
Tyrosine Hydroxylase (TH) Deficiency is a rare inborn error of metabolism (IEM) and autosomal recessive disorder of catecholamines pathways. The disorder is caused by defects in the Tyrosine hydroxylase (TH) gene which encodes for the enzyme tyrosine hydroxylase. This enzyme is part of the production of catecholamines such as dopamine, norepinephrine and epinephrine are all essential for normal nervous system function. Dopamine transmits signals to help the brain control physical movement and emotional behavior. Norepinephrine and epinephrine are involved in the autonomic nervous system. Mutations in the TH gene result in reduced activity of the tyrosine hydroxylase enzyme. As a result, the body produces less dopamine, norepinephrine and epinephrine. Symptoms of the disorder include abnormal movements, autonomic dysfunction, and other neurological problems. Treatments can include the administration of levodopa; however patient responses can vary greatly. The frequency of Tyrosine Hydroxylase Deficiency is unknown.

References
PMID 14705130, PMID 17696123, PMID 20301610, PMID 24925409, PMID 2887169, PMID 2882428, PMID 2888085, PMID 2590185, PMID 1612608, PMID 1540578, PMID 10490716, PMID 15164053, PMID 3443096, PMID 3372503, PMID 2835776